Data on one enzyme class from the literature (BRENDA) (part 2 of 2)
Natural substrates and products in Mus musculus: 3-methyl-2-oxobutanoate + CoA + NAD+ => 2-methylpropanoyl-CoA + CO2 + NADH + H+ [Blair 2021, Bunik 2018]; 3-methyl-2-oxopentanoate + CoA + NAD+ => 2-methylbutanoyl-CoA + CO2 + NADH + H+ [Blair 2021, Bunik 2018]; 4-methyl-2-oxopentanoate + CoA + NAD+ => 3-methylbutanoyl-CoA + CO2 + NADH + H+ [Blair 2021, Bunik 2018]
Cofactors in Mus musculus: CoA [Blair 2021, Bunik 2018]; NAD+ [Blair 2021, Bunik 2018]
Function in Mus musculus: malfunction (genetic deletion in mice of BCKDHA or of a BCAA transporter specifically in brown fat is sufficient to raise plasma BCAAs. Elevated phosphorylation, and lower activity, of liver BCKDH in various models of diabetes. The decreased liver BCAA oxidation is likely mediated by post-translational inhibition of BCKDH via phosphorylation. The expression of BCAA catabolic genes has been shown to be reduced in tissue from rodent and human failing hearts) [Blair 2021]; metabolism (oxidation of branched-chain amino acids (BCAAs: leucine, valine, and isoleucine) is tightly regulated in mammals, distribution and regulation of whole-body BCAA oxidation, key factors influencing the flux of oxidative BCAA disposal in each tissue, detailed overview. Phosphorylation and dephosphorylation of the rate-limiting enzyme, branched-chain alpha-ketoacid dehydrogenase complex directly regulates BCAA oxidation, and various other indirect mechanisms of regulation also exist) [Blair 2021]; physiological function (BCKDH is a member of the mitochondrial alpha-oxoacid dehydrogenase complex family, along with PDH and OGDH, which together share primary and tertiary structure, as well as likely evolutionary origin. BCKDH is a multienzyme complex made up of three components, E1, E2, and E3. E1 is a heterotetramer composed of two alpha subunits and two beta subunits, encoded by BCKDHA and BCKDHB, respectively. Despite being essential, BCAAs are surprisingly abundant and make up about 35% of essential amino acids and 18% of all amino acids in animal protein. Because BCAAs are essential, animals must balance their intake and loss. All intake comes from diet, and loss occurs through oxidation. The relative abundance of BCAAs in protein is almost always 2.2 : 1.6 : 1.0 leucine : valine : isoleucine, illustrating that the synthesis and oxidation of each individual BCAA are linked to one another. Circulating plasma levels of BCAAs in mammals remain consistent at about 0.2 mM valine, 0.1 mM leucine, and 0.06 mM isoleucine in the fasted state, after feeding, these levels rise briefly but fall back to baseline after a few hours. Together this indicates homeostatic regulation of BCAAs. Basic BCAA oxidative pathway, including a simplified structure showing the regulation of the rate-limiting enzyme, BCKDH. The pancreas in mice fills nearly a third of its TCA cycle with carbons derived from BCAAs. The redistribution of BCAA oxidation towards skeletal muscle drives insulin resistance) [Blair 2021]
Function in Mus musculus: anaerobic radical intermediate of E1-bound active aldehyde has been trapped by 5,5-dimethyl-1-pyrroline N-oxide (DMPO), which can serve as an artificial substrate-acceptor in the reaction [Bunik 2018]; physiological function (mitochondrial 2-oxoacid dehydrogenase complexes oxidize 2-oxoglutarate, pyruvate, branched-chain 2-oxoacids and 2-oxoadipate to the corresponding acyl-CoAs and reduce NAD+ to NADH. The isolated enzyme complexes generate superoxide anion radical or hydrogen peroxide in defined reactions by leaking electrons to oxygen. But the 2-oxoacid dehydrogenase complexes contribute little to the production of superoxide or hydrogen peroxide relative to other mitochondrial sites at physiological steady-states. The contributions may increase under pathological conditions, in accordance with the high maximum capacities of superoxide or hydrogen peroxide-generating reactions of the complexes, established in isolated mitochondria. The complexes consist of multiple copies of three catalytic components (E1, E2 and E3). The first step of the overall complex reaction is catalyzed by the appropriate 2-oxoacid specific 2-oxoacid dehydrogenase (E1). Employing the diphosphorylated derivative of vitamin B1, ThDP, the E1 components decarboxylate 2-oxoacids to the first reaction product CO2 and ThDP-bound active aldehydes. The decarboxylation reaction is followed by the reductive acylation of the E1 substrate-acceptor, the lipoyl-comprising domain of the second component (E2) of the complexes. E1-catalyzed reaction releasing CO2 is irreversible, and has specific significance in the regulation of the overall process. Formation of the active aldehyde after decarboxylation of an adduct of a 2-oxoacid with thiamine diphosphate in the active site of E1 is a pre-requisite for the ROS-generating reactions by the E1 component and for the physiological reduction of the complex-bound dihydrolipoyl residues, participating in the forward direction of ROS generation by the complexes, overview. The dehydrogenase components E1 and E3 catalyze generation of superoxide and/or hydrogen peroxide in both the isolated and complex-bound state, albeit to different degrees) [Bunik 2018]
Localisation in Mus musculus: mitochondrion [Blair 2021, Bunik 2018]
Source tissue in Mus musculus: adipose tissue [Blair 2021]; brown adipose tissue [Blair 2021]; liver [Blair 2021]; tissue-specific preference for BCAA oxidation relative to other fuels. The greatest fraction of total BCAA oxidation occurs in skeletal muscle, liver, and brown fat [Blair 2021]; pancreas [Blair 2021]; skeletal muscle [Blair 2021]
Subunits in Mus musculus: heterotetramer (E1 is a heterotetramer composed of two alpha subunits and two beta subunits, encoded by BCKDHA and BCKDHB, respectively) [Blair 2021]; E2 components form oligomeric cores of the complexes, to which peripheral E1 and E3 bind [Bunik 2018]
Substrates and products in Bacillus subtilis: 3-methyl-2-oxobutanoate + CoA + NAD+ -> 2-methylpropanoyl-CoA + CO2 + NADH (specific for the L-isomer) [Namba 1969]; 4-methyl-2-oxopentanoate + CoA + NAD+ -> 3-methyl-butanoyl-CoA + CO2 + NADH [Namba 1969]; L-alpha-keto-beta-methylvalerate + CoA + NAD+ <=> ? [Namba 1969]
Cofactors in Bacillus subtilis: CoA (required) [Namba 1969]; CoA and NAD+ can be replaced by potassium ferricyanide but the activity is much lower [Namba 1969]; enzyme probably identical with EC 1.2.4.4 [Namba 1969]; NAD+ (required) [Namba 1969]
Inhibitors (-) in Bacillus subtilis: 2-oxoisopentanoate (competitive) [Namba 1969]; iodoacetate [Namba 1969]; L-2-Oxo-3-methylpentanoate (competitive) [Namba 1969]; NEM [Namba 1969]; PCMB [Namba 1969]
KM in Bacillus subtilis: 0.11 mM for CoA [Namba 1969]; 1.66 mM for L-alpha-keto-beta-methylvalerate [Namba 1969]
pH optimum in Bacillus subtilis: 7 [Namba 1969]
pH range in Bacillus subtilis: 6-7.5 (pH 6.0: about 25% of maximal activity, pH 7.5: about 45% of maximal activity) [Namba 1969]
Natural substrates and products in Saccharomyces cerevisiae: 3-methyl-2-oxobutanoate + CoA + NAD+ => 2-methylpropanoyl-CoA + CO2 + NADH + H+ [Bunik 2018]; 3-methyl-2-oxopentanoate + CoA + NAD+ => 2-methylbutanoyl-CoA + CO2 + NADH + H+ [Bunik 2018]; 4-methyl-2-oxopentanoate + CoA + NAD+ => 3-methylbutanoyl-CoA + CO2 + NADH + H+ [Bunik 2018]
Cofactors in Saccharomyces cerevisiae: CoA [Bunik 2018]; NAD+ [Bunik 2018]; thiamine diphosphate (active site bound) [Bunik 2018]
Function in Saccharomyces cerevisiae: anaerobic radical intermediate of E1-bound active aldehyde has been trapped by 5,5-dimethyl-1-pyrroline N-oxide (DMPO), which can serve as an artificial substrate-acceptor in the reaction [Bunik 2018]; physiological function (mitochondrial 2-oxoacid dehydrogenase complexes oxidize 2-oxoglutarate, pyruvate, branched-chain 2-oxoacids and 2-oxoadipate to the corresponding acyl-CoAs and reduce NAD+ to NADH. The isolated enzyme complexes generate superoxide anion radical or hydrogen peroxide in defined reactions by leaking electrons to oxygen. But the 2-oxoacid dehydrogenase complexes contribute little to the production of superoxide or hydrogen peroxide relative to other mitochondrial sites at physiological steady-states. The contributions may increase under pathological conditions, in accordance with the high maximum capacities of superoxide or hydrogen peroxide-generating reactions of the complexes, established in isolated mitochondria. The complexes consist of multiple copies of three catalytic components (E1, E2 and E3). The first step of the overall complex reaction is catalyzed by the appropriate 2-oxoacid specific 2-oxoacid dehydrogenase (E1). Employing the diphosphorylated derivative of vitamin B1, ThDP, the E1 components decarboxylate 2-oxoacids to the first reaction product CO2 and ThDP-bound active aldehydes. The decarboxylation reaction is followed by the reductive acylation of the E1 substrate-acceptor, the lipoyl-comprising domain of the second component (E2) of the complexes. E1-catalyzed reaction releasing CO2 is irreversible, and has specific significance in the regulation of the overall process. Formation of the active aldehyde after decarboxylation of an adduct of a 2-oxoacid with thiamine diphosphate in the active site of E1 is a pre-requisite for the ROS-generating reactions by the E1 component and for the physiological reduction of the complex-bound dihydrolipoyl residues, participating in the forward direction of ROS generation by the complexes, overview. The dehydrogenase components E1 and E3 catalyze generation of superoxide and/or hydrogen peroxide in both the isolated and complex-bound state, albeit to different degrees) [Bunik 2018]
Localisation in Saccharomyces cerevisiae: mitochondrion [Bunik 2018]
Subunits in Saccharomyces cerevisiae: E2 components form oligomeric cores of the complexes, to which peripheral E1 and E3 bind [Bunik 2018]
Natural substrates and products in Streptomyces avermitilis: 3-methyl-2-oxobutanoate + CoA + NAD+ -> 2-methylpropanoyl-CoA + CO2 + NADH + H+ [Cui 2017]
Cofactors in Streptomyces avermitilis: CoA [Cui 2017]; NAD+ [Cui 2017]; thiamine diphosphate [Cui 2017]
Function in Streptomyces avermitilis: physiological function (the BKDH complex is a multienzyme complex composed of three catalytic components: a thiamine diphosphate-dependent decarboxylase/dehydrogenase (E1), a lipoyl transacylase (E2), and a dihydrolipoamide dehydrogenase (E3)) [Cui 2017]
Variants in Streptomyces avermitilis: improvement of the production of short branched-chain acyl-CoAs for avermectin biosynthesis by functional expression of the branched chain alpha-keto acid dehydrogenase complex (BKDH) from Streptomyces avermitilis, systematic optimization by selectively regulating individual subunit expression in Escherichia coli, codon optimization, method, overview. Synergic synthesis pathway of avermectin precursors. Codon optimization could improve the expression of BkdH and LpdA1 from pRB1a, we further coexpressed the bkdF and bkdG with wild-type or codon optimized bkdH and lpdA1 by constructing vectors pRB01 (wild-type) and pRB02 (optimized). The bkdF-bkdG and bkdH-lpdA1 gene clusters were placed under the control of two independent araBAD promoters in pRB1a. Genes bkdF and bkdG are respectively inserted close to the araBAD promoters so as to enhance their expression [Cui 2017]
Cloning in Streptomyces avermitilis: gene bkdA, the BKDH complex from Streptomyces avermitilis cannot readily be stably expressed in Escherichia coli. This is mostly due to low yields of active, properly folded enzyme in a complex expression system. Codon optimization, recombinant expression of the enzyme complex in Escherichia coli strain BW25113 by selectively regulating individual subunit gene expression [Cui 2017]
Natural substrates and products in Bos taurus: 3-methyl-2-oxobutanoate + CoA + NAD+ => 2-methylpropanoyl-CoA + CO2 + NADH + H+ [Bunik 2018]; 3-methyl-2-oxopentanoate + CoA + NAD+ => 2-methylbutanoyl-CoA + CO2 + NADH + H+ [Bunik 2018]; 4-methyl-2-oxopentanoate + CoA + NAD+ => 3-methylbutanoyl-CoA + CO2 + NADH + H+ [Bunik 2018]
Cofactors in Bos taurus: CoA [Bunik 2018]; NAD+ [Bunik 2018]
Function in Bos taurus: anaerobic radical intermediate of E1-bound active aldehyde has been trapped by 5,5-dimethyl-1-pyrroline N-oxide (DMPO), which can serve as an artificial substrate-acceptor in the reaction [Bunik 2018]; physiological function (mitochondrial 2-oxoacid dehydrogenase complexes oxidize 2-oxoglutarate, pyruvate, branched-chain 2-oxoacids and 2-oxoadipate to the corresponding acyl-CoAs and reduce NAD+ to NADH. The isolated enzyme complexes generate superoxide anion radical or hydrogen peroxide in defined reactions by leaking electrons to oxygen. But the 2-oxoacid dehydrogenase complexes contribute little to the production of superoxide or hydrogen peroxide relative to other mitochondrial sites at physiological steady-states. The contributions may increase under pathological conditions, in accordance with the high maximum capacities of superoxide or hydrogen peroxide-generating reactions of the complexes, established in isolated mitochondria. The complexes consist of multiple copies of three catalytic components (E1, E2 and E3). The first step of the overall complex reaction is catalyzed by the appropriate 2-oxoacid specific 2-oxoacid dehydrogenase (E1). Employing the diphosphorylated derivative of vitamin B1, ThDP, the E1 components decarboxylate 2-oxoacids to the first reaction product CO2 and ThDP-bound active aldehydes. The decarboxylation reaction is followed by the reductive acylation of the E1 substrate-acceptor, the lipoyl-comprising domain of the second component (E2) of the complexes. E1-catalyzed reaction releasing CO2 is irreversible, and has specific significance in the regulation of the overall process. Formation of the active aldehyde after decarboxylation of an adduct of a 2-oxoacid with thiamine diphosphate in the active site of E1 is a pre-requisite for the ROS-generating reactions by the E1 component and for the physiological reduction of the complex-bound dihydrolipoyl residues, participating in the forward direction of ROS generation by the complexes, overview. The dehydrogenase components E1 and E3 catalyze generation of superoxide and/or hydrogen peroxide in both the isolated and complex-bound state, albeit to different degrees) [Bunik 2018]
Localisation in Bos taurus: mitochondrion [Bunik 2018]
Subunits in Bos taurus: E2 components form oligomeric cores of the complexes, to which peripheral E1 and E3 bind [Bunik 2018]
Natural substrates and products in Rattus norvegicus Sprague-Dawley: 3-methyl-2-oxobutanoate + CoA + NAD+ => 2-methylpropanoyl-CoA + CO2 + NADH + H+ [Xing 2018]; 3-methyl-2-oxopentanoate + CoA + NAD+ => 2-methylbutanoyl-CoA + CO2 + NADH + H+ [Xing 2018]; 4-methyl-2-oxopentanoate + CoA + NAD+ => 3-methylbutanoyl-CoA + CO2 + NADH + H+ [Xing 2018]
Function in Lactococcus lactis: physiological function (2-methylbutyric acid is produced via hydroxymethyl-glutarylcoenzyme A and acetyl-CoA, along with ATP and oxidation/reduction precursors. Lactococci contain redundant genes for branched-chain fatty acid production that are regulated by an unknown mechanism linked to carbon metabolism) [Ganesan 2006]
Expression in Lactococcus lactis: Lactococci produce acetic and propionic acid during logarithmic growth and starvation [Ganesan 2006]

Enzyme: EC 1.2.1.25: branched-chain alpha-keto acid dehydrogenase system.
Protein in Mus musculus: Bckdha (P50136), Bckdhb (Q6P3A8) (alpha and beta subunits of complex component E1 (BCKD), a tetramer (alpha2beta2), cf. EC 1.2.4.4) [Blair 2021]; studied in [Bunik 2018]
Names used in Mus musculus: BCKDH [Blair 2021]; branched-chain alpha-ketoacid dehydrogenase [Blair 2021]; branched-chain alpha-ketoacid dehydrogenase complex [Blair 2021]; cf. EC 1.2.4.4 [Blair 2021]
Protein in Bacillus subtilis: studied in [Namba 1969]
Protein in Saccharomyces cerevisiae: studied in [Bunik 2018]
Protein in Streptomyces avermitilis: bkdA (Q53592) (BKDH complex component E1) [Cui 2017]
Names used in Streptomyces avermitilis: bkdA [Cui 2017]; BKDH [Cui 2017]; branched chain alpha-keto acid dehydrogenase complex [Cui 2017]
Protein in Bos taurus: studied in [Bunik 2018]
Protein in Rattus norvegicus Sprague-Dawley: studied in [Xing 2018]
Protein in Lactococcus lactis: studied in [Ganesan 2006]
Protein in Lactococcus lactis IL1403: studied in [Ganesan 2006]

References:
[Namba 1969] Namba, Y.; Yoshizawa, K.; Ejima, A.; Hayashi, T.; Kaneda, T. Coenzyme A- and nicotinamide adenine dinucleotide-dependent branched chain alpha-keto acid dehydrogenase. I. Purification and properties of the enzyme from Bacillus subtilis (1969), J. Biol. Chem., 244, 4437-4447.
[Ganesan 2006] Ganesan, B.; Dobrowolski, P.; Weimer, B.C. Identification of the leucine-to-2-methylbutyric acid catabolic pathway of Lactococcus lactis (2006), Appl. Environ. Microbiol., 72, 4264-4273.
[Blair 2021] Blair, M.; Neinast, M.; Arany, Z. Whole-body metabolic fate of branched-chain amino acids (2021), Biochem. J., 478, 765-776 .
[Bunik 2018] Bunik, V.; Brand, M. Generation of superoxide and hydrogen peroxide by side reactions of mitochondrial 2-oxoacid dehydrogenase complexes in isolation and in cells (2018), Biol. Chem., 399, 407-420 .
[Cui 2017] Cui, Q.; Zhou, F.; Liu, W.; Tao, Y. Avermectin biosynthesis stable functional expression of branched chain alpha-keto acid dehydrogenase complex from Streptomyces avermitilis in Escherichia coli by selectively regulating individual subunit gene expression (2017), Biotechnol. Lett., 39, 1567-1574 .
[Xing 2018] Xing, G.; Ren, M.; Verma, A. Divergent induction of branched-chain aminotransferases and phosphorylation of branched chain keto-acid dehydrogenase is a potential mechanism coupling branched-chain keto-acid-mediated-astrocyte activation to branched-chain amino acid depletion-mediated cognitive deficit after traumatic brain injury (2018), J. Neurotrauma, 35, 2482-2494 .